MNXR150241: all-trans-retinyl ester acylhydrolase, 11-cis-retinol forming

Reaction: 11-cis-retinol + Carboxylic acid = Retinyl ester + H2O
Not balanced or not checked.
EC numbers: 3.1.1.64 (retinoid isomerohydrolase)

The same reaction in each source database:
- ModelSEED rxn11898 (all-trans-retinyl ester acylhydrolase, 11-cis-retinol forming; R08388; all-trans-retinyl ester isomerohydrolase): H2O + Retinyl ester = Carboxylic acid + H+ + 11-cis-Retinol
